LAS1, lanosterol synthase 1 (Arabidopsis thaliana)
==================================================

Lipid-related gene in the LIPID MAPS Proteome Database (LMP010526). Gene ID 823649. UniProt Q1G1A4.

Synonyms: lanosterol synthase 1; LAS1
Alternate names: lanosterol synthase 1
EC Number: 5.4.99.7
Catalytic Activity: (3S)-2,3-epoxy-2,3-dihydrosqualene = lanosterol.
Disruption Phenotype: No visible phenotype. {ECO:0000269 PubMed:16531458}.
Function: Converts oxidosqualene to lanosterol. {ECO:0000269 PubMed:16445886, ECO:0000269 PubMed:16531458}.
Similarity: Belongs to the terpene cyclase/mutase family. {ECO:0000305}.
Similarity: Contains 4 PFTB repeats. {ECO:0000305}.
Tissue Specificity: Expressed in roots, stems and siliques. Low expression in rosette leaves. {ECO:0000269 PubMed:16531458}.
KEGG pathways: Biosynthesis of secondary metabolites; Metabolic pathways; Steroid biosynthesis
Reactome pathways: Cholesterol biosynthesis
GO function: lanosterol synthase activity (IDA)
Domains: Prenyltransferase/squalene oxidase; Squalene cyclase; Terpene synthase, conserved site; Terpenoid cyclases/protein prenyltransferase alpha-alpha toroid